Pathway figure: MSP-RON signaling pathway
Paper: Immune regulation of ovarian development: programming by neonatal immune challenge. Luba Sominsky, et al. Front Neurosci. 2013;7:100. PMC3679471, AF6
Text mining of the figure suggests these Homo sapiens genes: TLR4, TLR2, CCL2, CCR2, IFNG, JAK2
